SEED subsystem: Dihydroxyacetone kinases

Dihydroxyacetone (DHA) kinases are a sequence-conserved family of enzymes, which utilize two different phosphoryl donors: ATP in animals, plants, and some bacteria, and a phosphocarrier protein HPr of the phosphoenolpyruvate carbohydrate phosphotransferase system (PTS) in most bacteria. ATP- and PTS-dependent DHA kinases display a strikingly high degree of sequence and structure similarity. However, ATP-dependent kinases are generally two-domain proteins, while PTS-dependent kinases are hetero-oligomeric complexes. Both types of DHA kinase invariably contain two subunits/domains: the DhaK subunit/domain covalently binds dihydroxyacetone, while DhaL contains the nucleotide-binding site. In the ATP-dependent kinase, ATP/ADP exchange is fast. In the PTS-dependent kinase, however, ADP is essentially irreversibly bound to DhaL (DhaL-ADP). Here, ADP serves as a cofactor, which is in situ rephosphorylated by a phosphoprotein of the PTS. The PTS-dependent kinases contain an additional subunit, DhaM. In E. coli DhaM consists of three domains, which are homologous to the PTS proteins enzyme I (EI), HPr, and the IIA domain of the PTS transporter for mannose of E. coli. The three domains conduct phosphoryl groups from the general phosphorylcarrier protein HPr of the PTS to the DhaL-ADP complex (Gutknecht et al., 2001). In other organisms the length of a DhaM subunit can vary greatly, reflecting the presence of (i) only IIA domain, (ii) IIA and HPr domains; or of all three domains (as in the E. coli DhaM). DhaM serves as the shuttle for the transfer of phosphate from the bacterial PEP: carbohydrate phosphotransferase system (PTS) to the Dha kinase.

A very high degree of sequence and structure similarity between the two types of DHA kinases, makes it impossible to distinguish the two based on sequence data alone. Hence, the presence/absence of a dhaM homolog in the immediate vicinity of the dhaK and dhaL genes (almost invariably clustered) was used to discern them. Fusion of the two domains into a single DhaK-DhaL polypeptide, characteristic of the ATP-dependent DHA kinases was considered another indicator. However, in several organisms (var. code 2.2) two unfused polypeptides DhaK and DhaL without recognizable DhaM subunits in the same loci were detected. Their specificity is not clear, they are temporarily annotated as “putative ATP-dependent DHA kinases” (even though general Phosphoenolpyruvate-protein phosphotransferase of PTS system (EC 2.7.3.9) and Phosphocarrier protein H can be detected elsewhere in these genomes, e.g. fig|272843.1.peg.897: Pasteurella multocida)

References

1. Paulsen IT, Reizer J, Jin RZ, Sair MH, Jr. 2000 Functional genomic studies of dihydroxyacetone utilization in Escherichia coli. Microbiology 146:2343-44.
2. Gutknecht R, Beutler R, Garcia-Alles LF, Baumann U, Erni B. 2001. The dihydroxyacetone kinase of Escherichia coli utilizes a phosphoprotein instead of ATP as phosphoryl donor. EMBO J., 20(10):2480-6.
3. Garcia-Alles LF, Siebold C, Nyffeler TL, Flukiger-Bruhwiler K, Schneider P, Burgi HB, Baumann U, Erni B. 2004. Phosphoenolpyruvate- and ATP-dependent dihydroxyacetone kinases: covalent substrate-binding and kinetic mechanism. Biochemistry, 43(41):13037-45.
4. Sun J, van den Heuvel J, Soucaille P, Qu Y, Zeng AP. 2003. Comparative genomic analysis of dha regulon and related genes for anaerobic glycerol metabolism in bacteria. Biotechnol Prog., 19(2):263-72.